Dtnb (MGI:MGI:1203728)
GO-CAM causal activity model. Organism: Mus musculus.

Other statements:
- Dtnb (located in synapse) [direct assay: PMID 10995443]